RHEA:45828: (3R)-hydroxyhexanoyl-CoA + NAD(+) = 3-oxohexanoyl-CoA + NADH + H(+)

Left side:
- (3R)-hydroxyhexanoyl-CoA [(R)-3-hydroxyhexanoyl-CoA(4−)]: CHEBI:74280; formula C27H42N7O18P3S, charge -4; SMILES CCC[C@@H](O)CC(=O)SCCNC(=O)CCNC(=O)[C@H](O)C(C)(C)COP(=O)([O-])OP(=O)([O-])OC[C@H]1O[C@@H](n2cnc3c(N)ncnc32)[C@H](O)[C@@H]1OP(=O)([O-])[O-]
- NAD(+) [NAD(1−)]: CHEBI:57540; formula C21H26N7O14P2, charge -1; SMILES NC(=O)c1ccc[n+]([C@@H]2O[C@H](COP(=O)([O-])OP(=O)([O-])OC[C@H]3O[C@@H](n4cnc5c(N)ncnc54)[C@H](O)[C@@H]3O)[C@@H](O)[C@H]2O)c1
Right side:
- 3-oxohexanoyl-CoA [3-oxohexanoyl-CoA(4−)]: CHEBI:62418; formula C27H40N7O18P3S, charge -4; SMILES CCCC(=O)CC(=O)SCCNC(=O)CCNC(=O)[C@H](O)C(C)(C)COP(=O)([O-])OP(=O)([O-])OC[C@H]1O[C@@H](n2cnc3c(N)ncnc32)[C@H](O)[C@@H]1OP(=O)([O-])[O-]
- NADH [NADH(2−)]: CHEBI:57945; formula C21H27N7O14P2, charge -2; SMILES NC(=O)C1=CN([C@@H]2O[C@H](COP(=O)([O-])OP(=O)([O-])OC[C@H]3O[C@@H](n4cnc5c(N)ncnc54)[C@H](O)[C@@H]3O)[C@@H](O)[C@H]2O)C=CC1
- H(+) [hydron]: CHEBI:15378; formula H, charge 1; SMILES [H+]
Reaction SMILES (left to right): CCC[C@@H](O)CC(=O)SCCNC(=O)CCNC(=O)[C@H](O)C(C)(C)COP(=O)([O-])OP(=O)([O-])OC[C@H]1O[C@@H](N2C=NC3=C2N=CN=C3N)[C@H](O)[C@@H]1OP(=O)([O-])[O-].NC(=O)C1=CC=C[N+]([C@@H]2O[C@H](COP(=O)([O-])OP(=O)([O-])OC[C@H]3O[C@@H](N4C=NC5=C4N=CN=C5N)[C@H](O)[C@@H]3O)[C@@H](O)[C@H]2O)=C1>>CCCC(=O)CC(=O)SCCNC(=O)CCNC(=O)[C@H](O)C(C)(C)COP(=O)([O-])OP(=O)([O-])OC[C@H]1O[C@@H](N2C=NC3=C2N=CN=C3N)[C@H](O)[C@@H]1OP(=O)([O-])[O-].NC(=O)C1=CN([C@@H]2O[C@H](COP(=O)([O-])OP(=O)([O-])OC[C@H]3O[C@@H](N4C=NC5=C4N=CN=C5N)[C@H](O)[C@@H]3O)[C@@H](O)[C@H]2O)C=CC1.[H+]
Status: approved, chemically balanced.

Enzymes curated in Swiss-Prot (1 proteins, 1 organisms):
- Mycobacterium tuberculosis (strain ATCC 25618 / H37Rv): fabG4, 3-oxoacyl-[acyl-carrier-protein] reductase [NADH] (I6Y778; experimental; PMID:19685079)

Literature: PMID:19685079
